Enzyme: PR:O14965
Species: Homo sapiens
Database: iPTMnet

Substrates (phosphorylation sites) (1):
- TP53 (tumor protein p53): S215 (PRO); S315 (PRO); PMID 15469940
